MNXR203959: reaction in the MetaNetX namespace

Reaction: 3-S-hydroxy-pravastatin [side 1] = 3-S-hydroxy-pravastatin [side 2]
Mass and charge balanced. Transport between compartments.

The same reaction in each source database:
- VMH 3HPVSitr: 3-S-hydroxy-pravastatin [endoplasmic reticulum] => 3-S-hydroxy-pravastatin [cytosol]
- VMH 3HPVStep: 3-S-hydroxy-pravastatin [cytosol] => 3-S-hydroxy-pravastatin [extracellular]
